Class: enzyme

Ligands:
- BI-43 (inhibitor, inhibition; pIC50 7.4; human; PMID 38817193)
- QP5020 (inhibitor, inhibition; pIC50 8.2; human; PMID 38097557)
- QP5038 (inhibitor, inhibition; pIC50 8.5; human; PMID 38097557)
- SEN177 (inhibitor, inhibition; pIC50 6.5; human; PMID 38097557)
- varoglutamstat (inhibitor, inhibition; pIC50 6.0; human; PMID 38097557)

Target: glutaminyl-peptide cyclotransferase like
Family: M28: Aminopeptidase Y
Genes: human QPCTL; mouse Qpctl; rat Qpctl